Pathway figure: IL-13 inhibition of LPS-induced BPIFA1 expression in nasal polyps and adenoid tissue
Paper: The Role of BPIFA1 in Upper Airway Microbial Infections and Correlated Diseases. Yung-An Tsou, et al. Biomed Res Int. 2018;2018:2021890. PMC6140130, Figure 3

Caption: Proposed mechanism of IL-13 inhibition of LPS-induced BPIFA1 expression in nasal polyps and adenoid tissue. The IL-13 inhibits BPIFA1 (SPLUNC1) gene expression through a JNK/c-Jun regulation pathway. Lactoferrin also interacts with BPIFA1 in the nasal polyps and adenoid tissues to avoid LPS-induced inflammation via downregulated MEK1/2-MAPK signaling.
